Benary2015 - feedback regulation of beta-catenin pathway by HOS and FWD1 (BioModels MODEL1908050003)

Organism: Xenopus
Publication: PMID 25601154
Annotated as: KEGG xla04310

It's a mathematical model studying feedback control of B-catenin pathway by HOS and FWD1 using Lee2003 model as base.

Compartments: Cytoplasm (size 1) FMA:66835; Nucleus (size 1) GO:0005634

Species
- Dsh_i [Cytoplasm]: initial 100; UniProt P51142 dvl2
- Dsh_a [Cytoplasm]: initial 0; UniProt P51142 dvl2
- APC*_axin*_GSK3 [Cytoplasm]: symbol APC__axin__GSK3; initial 0.00966; UniProt P70039 apc; UniProt Q9YGY0 axin1; UniProt Q91757 gsk3b
- APC_axin_GSK3 [Cytoplasm]: initial 0.00483; UniProt P70039 apc; UniProt Q91757 gsk3b; UniProt Q9YGY0 axin1
- GSK3 [Cytoplasm]: initial 50; UniProt Q91757 gsk3b
- APC_axin [Cytoplasm]: initial 0.00098065; UniProt Q9YGY0 axin1; UniProt P70039 apc
- APC [Cytoplasm]: initial 98; UniProt P70039 apc
- B_catenin_APC*_axin*_GSK3 [Cytoplasm]: symbol B_catenin_APC__axin__GSK3; initial 0.00202; UniProt P70039 apc; UniProt Q9YGY0 axin1; UniProt Q91757 gsk3b; UniProt P26233 ctnnb1
- B_catenin*_APC*_axin*_GSK3 [Cytoplasm]: symbol B_catenin__APC__axin__GSK3; initial 0.00202; UniProt P70039 apc; UniProt P26233 ctnnb1; UniProt Q91757 gsk3b; UniProt Q9YGY0 axin1
- B_catenin* [Cytoplasm]: symbol B_catenin; initial 1; UniProt P26233 ctnnb1
- B_catenin [Nucleus]: symbol B_catenin_0; initial 25.1; UniProt P26233 ctnnb1
- Axin [Cytoplasm]: initial 0.000493; UniProt Q9YGY0 axin1
- TCF [Nucleus]: initial 8.17; UniProt P70062 tcf7l1-a
- B_catenin_TCF [Nucleus]: initial 6.83; UniProt P26233 ctnnb1; UniProt P70062 tcf7l1-a
- B_catenin_APC [Cytoplasm]: initial 2.05; UniProt P26233 ctnnb1; UniProt P70039 apc
- Wnt [Cytoplasm]: initial 0; fixed; UniProt Q670P5 wnt11
- HOS_mRNA [Cytoplasm]: initial 0; UniProt Q9UKB1 FBXW11; NCIT:C813
- HOS [Cytoplasm]: initial 0; UniProt Q9UKB1 FBXW11. paralog of human b-TrcP
- CRD-BP_mRNA [Cytoplasm]: symbol CRD_BP_mRNA; initial 0; UniProt O73932 igf2bp3-a; NCIT:C813
- CRD-BP [Cytoplasm]: symbol CRD_BP; initial 0
- FWD1_mRNA [Cytoplasm]: initial 0; NCIT:C813
- FWD1 [Cytoplasm]: initial 0; UniProt Q91854 fbxw1
- B_catenin*_APC*_axin*_GSK3_HOS [Cytoplasm]: symbol B_catenin__APC__axin__GSK3_HOS; initial 0; UniProt Q9YGY0 axin1; UniProt P70039 apc; UniProt Q9UKB1 FBXW11; UniProt Q91757 gsk3b; UniProt P26233 ctnnb1
- B_catenin*_APC*_axin*_GSK3_FWD1 [Cytoplasm]: symbol B_catenin__APC__axin__GSK3_FWD; initial 0; UniProt P26233 ctnnb1; UniProt Q91854 fbxw1; UniProt Q91757 gsk3b; UniProt P70039 apc; UniProt Q9YGY0 axin1

Reactions
1. v1: Dsh_i [Cytoplasm] => Dsh_a [Cytoplasm]
   modifier: Wnt [Cytoplasm] (raises the rate)
   rate = Cytoplasm * function_for_v1(k1, Dsh_i, Wnt)
2. v2: Dsh_a [Cytoplasm] => Dsh_i [Cytoplasm]
   rate = Cytoplasm * k2 * Dsh_a
3. v3: APC_axin_GSK3 [Cytoplasm] => GSK3 [Cytoplasm] + APC_axin [Cytoplasm]
   modifier: Dsh_a [Cytoplasm] (raises the rate)
   rate = Cytoplasm * function_for_v3(k3, Dsh_a, APC_axin_GSK3)
4. v4: APC_axin_GSK3 [Cytoplasm] => APC*_axin*_GSK3 [Cytoplasm]
   rate = Cytoplasm * k4 * APC_axin_GSK3
   GO:0016310
5. v5: APC*_axin*_GSK3 [Cytoplasm] => APC_axin_GSK3 [Cytoplasm]
   rate = Cytoplasm * k5 * APC__axin__GSK3
   GO:0016311
6. v6: GSK3 [Cytoplasm] + APC_axin [Cytoplasm] <=> APC_axin_GSK3 [Cytoplasm]
   rate = Cytoplasm * (k6 * GSK3 * APC_axin - k_6 * APC_axin_GSK3)
7. v7: APC [Cytoplasm] + Axin [Cytoplasm] <=> APC_axin [Cytoplasm]
   rate = Cytoplasm * (k7 * APC * Axin - k_7 * APC_axin)
8. v8: APC*_axin*_GSK3 [Cytoplasm] + B_catenin [Nucleus] <=> B_catenin_APC*_axin*_GSK3 [Cytoplasm]
   rate = k8 * APC__axin__GSK3 * B_catenin_0 - k_8 * B_catenin_APC__axin__GSK3
9. v9: B_catenin_APC*_axin*_GSK3 [Cytoplasm] => B_catenin*_APC*_axin*_GSK3 [Cytoplasm]
   rate = Cytoplasm * k9 * B_catenin_APC__axin__GSK3
   GO:0016310
10. v11: B_catenin* [Cytoplasm] => (nothing)
   rate = Cytoplasm * k11 * B_catenin
11. v12: (nothing) => B_catenin [Nucleus]
   rate = Nucleus * Constant_flux__irreversible(k12)
12. v13: B_catenin [Nucleus] => (nothing)
   rate = Nucleus * k13 * B_catenin_0
13. v14: (nothing) => Axin [Cytoplasm]
   rate = Cytoplasm * Constant_flux__irreversible(k14)
14. v15: Axin [Cytoplasm] => (nothing)
   rate = Cytoplasm * k15 * Axin
15. v16: B_catenin [Nucleus] + TCF [Nucleus] <=> B_catenin_TCF [Nucleus]
   rate = Nucleus * (k16 * B_catenin_0 * TCF - k_16 * B_catenin_TCF)
16. v17: APC [Cytoplasm] + B_catenin [Nucleus] <=> B_catenin_APC [Cytoplasm]
   rate = k17 * APC * B_catenin_0 - k_17 * B_catenin_APC
17. v18: (nothing) => HOS_mRNA [Cytoplasm]
   modifier: B_catenin_TCF [Nucleus] (lowers the rate)
   rate = function_for_v18(Vmax18, K_HOS, Ki18, B_catenin_TCF)
18. v19: HOS_mRNA [Cytoplasm] => (nothing)
   rate = Cytoplasm * k19 * HOS_mRNA
19. v20: (nothing) => HOS [Cytoplasm]
   modifier: HOS_mRNA [Cytoplasm] (raises the rate)
   rate = Cytoplasm * function_for_v20(k20, HOS_mRNA)
20. v21: HOS [Cytoplasm] => (nothing)
   rate = Cytoplasm * k21 * HOS
21. v23: (nothing) => CRD-BP_mRNA [Cytoplasm]
   modifier: B_catenin_TCF [Nucleus] (raises the rate)
   rate = function_for_v23(Vmax23, B_catenin_TCF, K_CRD_BP, Vbasal)
22. v24: CRD-BP_mRNA [Cytoplasm] => (nothing)
   rate = Cytoplasm * k24 * CRD_BP_mRNA
23. v25: (nothing) => CRD-BP [Cytoplasm]
   modifier: CRD-BP_mRNA [Cytoplasm] (raises the rate)
   rate = Cytoplasm * function_for_v25(k25, CRD_BP_mRNA)
24. v26: CRD-BP [Cytoplasm] => (nothing)
   rate = Cytoplasm * k26 * CRD_BP
25. v27: FWD1_mRNA [Cytoplasm] => (nothing)
   modifier: CRD-BP [Cytoplasm]
   rate = Cytoplasm * function_for_v27(k27, K_FWD1, CRD_BP, Ki2, FWD1_mRNA)
   GO:0070934
26. v28: (nothing) => FWD1_mRNA [Cytoplasm]
   rate = Cytoplasm * Constant_flux__irreversible(k28)
27. v29: (nothing) => FWD1 [Cytoplasm]
   rate = Cytoplasm * Constant_flux__irreversible(k29)
28. v30: FWD1 [Cytoplasm] => (nothing)
   rate = Cytoplasm * k30 * FWD1
29. v22a: B_catenin*_APC*_axin*_GSK3 [Cytoplasm] + HOS [Cytoplasm] => B_catenin*_APC*_axin*_GSK3_HOS [Cytoplasm]
   rate = Cytoplasm * k22a * B_catenin__APC__axin__GSK3 * HOS
30. v22b: B_catenin*_APC*_axin*_GSK3 [Cytoplasm] + FWD1 [Cytoplasm] => B_catenin*_APC*_axin*_GSK3_FWD1 [Cytoplasm]
   rate = Cytoplasm * k22b * B_catenin__APC__axin__GSK3 * FWD1
31. v10b: B_catenin*_APC*_axin*_GSK3_FWD1 [Cytoplasm] => FWD1 [Cytoplasm] + B_catenin* [Cytoplasm] + APC*_axin*_GSK3 [Cytoplasm]
   rate = Cytoplasm * k10b * B_catenin__APC__axin__GSK3_FWD
32. v10a: B_catenin*_APC*_axin*_GSK3_HOS [Cytoplasm] => HOS [Cytoplasm] + B_catenin* [Cytoplasm] + APC*_axin*_GSK3 [Cytoplasm]
   rate = Cytoplasm * k10a * B_catenin__APC__axin__GSK3_HOS
33. v31: (nothing) => TCF [Nucleus]
   rate = Nucleus * Constant_flux__irreversible(k31)
34. v32: TCF [Nucleus] => (nothing)
   rate = Nucleus * k32 * TCF

Rules and equations
- Ki18 = 1 / ModelValue_55
- Ki2 = 1 / ModelValue_54
- k_7 = k7 * K_7
- k_8 = k8 * K_8
- k_16 = k16 * K_16
- k_17 = k17 * K_17
- Total_B_Catenin = B_catenin_APC__axin__GSK3 + B_catenin__APC__axin__GSK3 + B_catenin + B_catenin_0 + B_catenin_TCF + B_catenin_APC
- Total_Axin = APC__axin__GSK3 + APC_axin_GSK3 + APC_axin + B_catenin_APC__axin__GSK3 + B_catenin__APC__axin__GSK3 + Axin
- Wnt = {0 if time < t0; otherwise exp((-1) * lambda * (time - t0))}

Functions
- function_for_v27(k27, K1, X1, Ki2, X2) = k27 / (K1 + X1 / Ki2) * X2
- function_for_v25(k, X1) = k * X1
- function_for_v20(k, X1) = k * X1
- function_for_v23(Vmax, X1, K, Vbasal) = Vmax * X1^2 / (K^2 + X1^2) + Vbasal
- function_for_v1(k1, x1, W) = k1 * x1 * W
- function_for_v18(Vmax, K_HOS, Ki, X1) = Vmax * 1 / (K_HOS^2 + (X1 / Ki)^2)
- function_for_v3(k3, x2, x4) = k3 * x2 * x4
- Constant_flux__irreversible(v) = v

Parameters
k1 = 0.182; k2 = 0.0182; k3 = 0.05; k4 = 0.267; k5 = 0.133; k6 = 0.0909; k_6 = 0.909; k7 = 1; k8 = 206; k9 = 206; k11 = 0.417; k12 = 0.423
k13 = 0.000257; k14 = 8.22e-05; k15 = 0.167; k16 = 1; k17 = 1; K_7 (amp_7) = 50; K_8 (amp_8) = 120; K_16 (amp_16) = 30; K_17 (amp_17) = 1200; lambda = 0.05; t0 = 40; Dsh0 = 100
Vmax18 = 1e-06; K_HOS = 1; k19 = 0.00048; k20 = 30; k21 = 0.038; Vmax23 = 4.22e-06; Vbasal = 9e-08; K_CRD_BP (K_CRD-BP) = 585; k24 = 0.00246; k25 = 0.013; k26 = 7.35e-05; k27 = 0.003
K_FWD1 = 3e-06; k28 = 1e-06; k29 = 30; k30 = 0.0058; k10a = 206; k10b = 206; k22b = 206; k22a = 206; k31 = 0.0228; k32 = 0.0028; FWD1_feedback = 0; HOS_feedback = 0.6
ModelValue_54 (Initial for FWD1_feedback) = 0; ModelValue_55 (Initial for HOS_feedback) = 0.6

Initial assignments
- Dsh_i = Dsh0 - Dsh_a
- ModelValue_54 = FWD1_feedback
- ModelValue_55 = HOS_feedback